Kinetic measurements of one enzymatic reaction
Bos taurus: alcohol dehydrogenase (NADP+) (EC 1.1.1.2), AKR1A1 (Q3ZCJ2). Source: Purification and Characterization of a Reduced Nicotinamide Adenine Dinucleotide Phosphate-linked Aldehyde Reductase from Brain (PMID 4393513).
  - forward direction; pH 7, 22 °C; Km(4-Hydroxyphenylacetaldehyde) 5.7e-05 M, Vmax 2.302e-06 mol s^-1 g^-1
Homo sapiens: aldehyde reductase (EC 1.1.1.21), AKR1B1 (P15121). Source: Purification and characterization of human-brain aldose reductase (PMID 6814912).
  - forward direction; tissue brain; rate law Michaelis-Menten; pH 7, 25 °C; concentration(NADPH) 8e-05 M, kcat 0.59 s^-1, Km(4-Hydroxyphenylacetaldehyde) 1e-05 M
Sus scrofa: alcohol dehydrogenase (NADP+) (EC 1.1.1.2), AKR1A1 (P50578). Source: The purification and properties of an NADPH-linked aldehyde reductase from pig brain (PMID 4145890).
  - forward direction; tissue brain; pH 7.2, 30 °C; Km(4-Hydroxyphenylacetaldehyde) 0.00085 M, concentration(NADPH) 0.00015 M

Reaction: H+ + NADPH + 4-Hydroxyphenylacetaldehyde <-> NADP+ + 4-Hydroxyphenylethanol (SABIO-RK)